Organism: Paenibacillus polymyxa (Bacillus polymyxa)

Member: Arabinoxylan arabinofuranohydrolase, gene xynD, UniProt P45796, EC 3.2.1.55
  Hydrolysis of terminal non-reducing alpha-L-arabinofuranoside residues in alpha-L-arabinosides.
  Regulation: Activated by calcium and magnesium. Inhibited by copper.
  Location: Secreted

Pathway: xylan degradation (glycan degradation) in Paenibacillus polymyxa (Bacillus polymyxa).
